Reaction: N5-(L-1-carboxyethyl)-L-ornithine (MNXM1371672) + NADP(+) (MNXM5) + H2O (WATER) = H(+) (MNXM1) + pyruvate (MNXM23) + NADPH (MNXM738702) + L-ornithine (MNXM741175)
Mass and charge balanced.

The same reaction in each source database:
- MetaCyc: H2O + NADP+ + N5-(L-1-carboxyethyl)-L-ornithine <= H+ + NADPH + pyruvate + L-ornithine

Names: N(5)-(carboxyethyl)ornithine synthase
EC numbers: 1.5.1.24 (N(5)-(carboxyethyl)ornithine synthase)
Source identifiers: MetaCyc 1.5.1.24-RXN
MetaNetX MNXR197803
